Reaction: 5-phospho-alpha-D-ribose 1-diphosphate (MNXM1104453) + H(+) (MNXM1) + nicotinate (MNXM274) = nicotinate beta-D-ribonucleotide (MNXM1108016) + diphosphate (MNXM11)
Mass and charge balanced.
Compounds:
- 5-phospho-alpha-D-ribose 1-diphosphate (MNXM1104453; chebi:58017), C5H8O14P3, charge -5, SMILES O=P([O-])([O-])OC[C@H]1O[C@H](OP(=O)([O-])OP(=O)([O-])[O-])[C@H](O)[C@@H]1O
- H(+) (MNXM1; mnx:PROTON), H, charge 1, SMILES [H+]
- nicotinate (MNXM274; chebi:32544), C6H4NO2, charge -1, SMILES O=C([O-])C1=CN=CC=C1
- nicotinate beta-D-ribonucleotide (MNXM1108016; chebi:57502), C11H12NO9P, charge -2, SMILES O=C([O-])C1=CC=C[N+]([C@@H]2O[C@H](COP(=O)([O-])[O-])[C@@H](O)[C@H]2O)=C1
- diphosphate (MNXM11; chebi:33019), HO7P2, charge -3, SMILES [H]OP(=O)([O-])OP(=O)([O-])[O-]

The same reaction in each source database:
- BiGG: H+ + 5-Phospho-alpha-D-ribose 1-diphosphate + Nicotinate = Nicotinate D-ribonucleotide + Diphosphate
- BiGG: Nicotinate D-ribonucleotide + Diphosphate = H+ + Nicotinate + 5-Phospho-alpha-D-ribose 1-diphosphate
- ModelSEED: PPi + Nicotinate ribonucleotide = PRPP + Niacin
- VMH: h + 5-Phospho-alpha-D-ribose 1-diphosphate + Nicotinate => Diphosphate + Nicotinate D-ribonucleotide
- VMH: Diphosphate + Nicotinate D-ribonucleotide => h + Nicotinate + 5-Phospho-alpha-D-ribose 1-diphosphate

Names: Nicotinamide phosphoribosyltransferase; NAPRTase (rev); NAPRTase mitochondrial; Nicotinate D-ribonucleotide:diphosphate phosphoribosyltransferase; NAPRTase; Nicotinate D-ribonucleotide:pyrophosphate phosphoribosyltransferase; Nicotinate phosphoribosyltransferase; R01724; niacin ribonucleotidase; nicotinate phosphoribosyl transferase; nicotinate phosphoribosyltransferase; nicotinate-D-ribonucleotide:diphosphate phospho-alpha-D-ribosyltransferase; nicotinate-nucleotide:diphosphate phospho-alpha-D-ribosyltransferase; nicotinic acid mononucleotide glycohydrolase; nicotinic acid mononucleotide pyrophosphorylase; nicotinic acid phosphoribosyltransferase; NPT1_2; rxn480_v; rxn480_x
EC numbers: 2.4.2.11 (Transferred entry: 6.3.4.21)
Source identifiers: BiGG NAMPRT, BiGG NAPRT, BiGG NAPRTm, ModelSEED rxn01265, ModelSEED rxn30169, ModelSEED rxn31944, ModelSEED rxn31946, VMH NAPRT, VMH r0391
MetaNetX MNXR188491
